EC 2.7.3.2: creatine kinase (BRENDA) (part 3 of 9)
Reaction: ATP + Creatine = ADP + phosphocreatine

Protein in Oryctolagus cuniculus: studied in [Wyss 1992, Hershenson 1986, Rudge 1984, Blum 1983, Reddy 1979, Herasymowych 1978, Burgess 1978, Reddy 1978, Madelian 1977, Gercken 1974, Schimerlik 1973, Keutel 1972, Borders 2003, Ventura-Clapier 1998, Yang 1998, Couthon 1997, Rao 1998, Zhu 2001, Tang 2003, Jourden 2005, Shi 2006, Zhang 2006, Zhao 2007, Zou 2007, Bretonnet 2007]; studied in [Du 2006, Zurmanova 2007, Wennefors 2008, Mu 2010, Wang 2008, Li 2009, Lue 2009, Wu 2011, Riviere 2012]; isozymes CK-MM, CK-BB, and CK-MB [Guo 2003]; CKM (P00563) (cytosolic isozyme) [Cox 2003]; 4 isozymes encoded by 4 different genes: 2 cytosolic isozymes, a muscle-type MM-CK and a brain-type BB-CK or a heterodimer MB-CK, and 2 mitochondrial isozymes, a ubiquitous MiU-CK and a sarcomeric MiS-CK [McLeish 2005]; CKM (P00563) [Ohren 2007, Awama 2007, Zhao 2006, He 2007, Londergan 2015, Cheng 2020]; CKM (P00563) (commercial preparation) [Pancera 2006]; CKM (P00563) (gene CKM) [Wu 2014]
Reaction and mechanism in Oryctolagus cuniculus: ATP + creatine = ADP + phosphocreatine (mitochondrial enzymes, mechanism, overview) [Wyss 1992]; ATP + creatine = ADP + phosphocreatine (mechanism) [Borders 2003, Zhu 2001]; ATP + creatine = ADP + phosphocreatine (random-order rapid-equilibrium mechanism) [Cox 2003]; ATP + creatine = ADP + phosphocreatine (bireactant catalytic mechanism, transition state stabilization by six arginines clustered in the active site of the enzyme) [Jourden 2005]; ATP + creatine = ADP + phosphocreatine (catalytic cysteine, the enzyme follows a random or an ordered bimolecular mechanism dependent on pH, direct phosphoryl transfer, no phosphorylated intermediate, overview) [McLeish 2005]
Natural substrates and products in Oryctolagus cuniculus: ATP + creatine <=> ADP + phosphocreatine (physiological roles: 1. buffering of ADP/ATP ratio, 2. transport of high-energy phosphates from sites of ATP production to sites of ATP consumption) [Wyss 1992]; ATP + creatine -> ADP + phosphocreatine (overview on physiological roles) [Ventura-Clapier 1998]; ATP + creatine <=> ADP + phosphocreatine [Tang 2003, Guo 2003, Cox 2003, Londergan 2015]; ATP + creatine <=> ADP + phosphocreatine (key enzyme in energy homeostasis) [Jourden 2005, McLeish 2005]; probable enzyme evolution, overview [McLeish 2005]; ATP + creatine -> ADP + phosphocreatine [Cheng 2020]
Substrates and products in Oryctolagus cuniculus: ATP + creatine <=> ADP + creatine phosphate [Wyss 1992, Hershenson 1986, Mu 2010]; ATP + creatine -> ADP + creatine phosphate [Rudge 1984, Reddy 1979, Herasymowych 1978, Burgess 1978, Reddy 1978, Madelian 1977, Schimerlik 1973, Keutel 1972, Zhang 2006, He 2007, Zhao 2007, Wang 2008, Li 2009, Lue 2009]; ATP + creatine <=> ADP + creatine phosphate (ATP required as MgATP2-) [Blum 1983, Gercken 1974]; ATP + creatine <=> ADP + creatine phosphate (creatine cannot be replaced by creatinine) [Gercken 1974]; ATP + creatine <=> ADP + phosphocreatine [Jourden 2005, McLeish 2005]; ATP + cyclocreatine -> ADP + phospho-cyclocreatine (i.e. 1-carboxymethy-2-iminoimidazolidine) [McLeish 2005]; ATP + glycocyamine -> ADP + glycocyamine phosphate (very low activity) [McLeish 2005]; ATP + N-ethylglycocyamine -> ADP + N-ethylglycocyamine phosphate [McLeish 2005]; substrate binding structure, reaction equilibrium is highly influenced by pH and Mg2+ concentration, assay methods, overview, structure-function analysis, substrate specificity of isozymes, the cytosolic isozymes of skeletal muscle shows broad substrate specificity [McLeish 2005]; ATP + creatine -> ADP + phosphocreatine [Awama 2007, Zhao 2006, Bretonnet 2007]; ADP + phosphocreatine -> ATP + creatine [Wennefors 2008, Wu 2011]; alpha-(RP)-borano-ADP + phosphocreatine -> alpha-(RP)-borano-ATP + creatine (the SP-ADPalphaB isomer is a 70fold better substrate for creatine kinase than the RP isomer) [Wennefors 2008]; alpha-(SP)-borano-ADP + phosphocreatine -> alpha-(SP)-borano-ATP + creatine (the SP-ADPalphaB isomer is a 70fold better substrate for creatine kinase than the RP isomer) [Wennefors 2008]; dADP + phosphocreatine -> ? [Wu 2011]
Cofactors in Oryctolagus cuniculus: ATP [Tang 2003, Guo 2003, Cox 2003, McLeish 2005, Mu 2010, Wang 2008, Li 2009, Lue 2009, Londergan 2015, Cheng 2020]; ADP [Cox 2003, McLeish 2005, Londergan 2015]; ADP (MgADP2-) [Jourden 2005]; ATP (MgATP2-) [Jourden 2005]
Metals and ions in Oryctolagus cuniculus: Mg2+ (required as MgATP) [Blum 1983]; Mg2+ (at 5 mM MgCl2) [Tang 2003]; NaCl (induces folding of the enzyme unfolded by lactic acid, formation of the molten globule conformation with a compact structure) [Tang 2003]; Mg2+ [Cox 2003]; Mg2+ (MgATP2-, at 1 mM, dissociation constants of wild-type and mutant enzymes) [Jourden 2005]; Mg2+ (binding structure) [McLeish 2005]; Mg2+ (required) [Londergan 2015]
Activators (+) in Oryctolagus cuniculus: 20(R)-protopanaxadiol (significantly increases the enzyme activity) [Cheng 2020]; 20(S)-protopanaxadiol (best activator) [Cheng 2020]; 20(S)-protopanaxatriol (significantly increases the enzyme activity) [Cheng 2020]; 24-COOH-protopanaxadiol (significantly increases the enzyme activity) [Cheng 2020]; 25-OH-protopanaxadiol (significantly increases the enzyme activity) [Cheng 2020]; ginsenoside Rh2 (significantly increases the enzyme activity) [Cheng 2020]; panaxatriol, ocotillol, ginsenoside Rg1, and ginsenoside Rd have no significant influence on the enzyme activity [Cheng 2020]; panaxadiol (significantly increases the enzyme activity) [Cheng 2020]
Inhibitors (-) in Oryctolagus cuniculus: iodoacetamide [Reddy 1979, Reddy 1978]; iodoacetic acid [Reddy 1979, Reddy 1978]; Iodoethane [Reddy 1979]; iodomethane [Reddy 1979, Reddy 1978]; Cl- (inactivation at -17°C) [Madelian 1977]; NO3- (inactivation at -17°C) [Madelian 1977]; Creatinine phosphate (competitive to phosphocreatine) [Gercken 1974]; Chromium ADP (competitive to MgADP-) [Schimerlik 1973]; Chromium ATP (competitive to MgATP2-) [Schimerlik 1973]; Creatinine phosphate (competitive to MgATP2-) [Schimerlik 1973]; LiCl (inactivation due to subunit dissociation, mechanism) [Couthon 1997]; NaCl (inactivation due to subunit dissociation, mechanism) [Couthon 1997]; Lactic acid (induces dissociation of enzyme dimer and unfolding of the enzyme at 0.8 mM, but no aggregation at 25°C or 40°C even at high protein concentrations, inactivation kinetics) [Tang 2003]; 1-anilinonaphthalene-8-sulfonate (unfolding agent) [Cox 2003]; guanidinium hydrochloride (inactivation mechanism of wild-type and mutant enzymes, overview) [Cox 2003]; formate (mimics the phosphoryl group in the transition state) [McLeish 2005]; guanidinium hydrochloride (first dissociation of subunits, then unfolding into random coil) [McLeish 2005]; iodoacetamide (substrates can protect against alkylation) [McLeish 2005]; nitrate (mimics the phosphoryl group in the transition state) [McLeish 2005]; nitrite (mimics the phosphoryl group in the transition state) [McLeish 2005]; Phenylglyoxal (complete inactivation, reacts on arginine residues) [McLeish 2005]; SDS (dissociation of subunits, no unfolding) [McLeish 2005]; guanidine hydrochloride in the absence of added guanidine hydrochloride, MM-CK activity slightly decreases with NaCl concentration up to 4 M, but a dramatic decline is observed above that value, with full inactivation at 4.5 M. When guanidine is added, curves with similar shapes are obtained but NaCl concentrations needed to inactivate the enzyme are shifted towards lower values [Awama 2007]; Guanidinium chloride inhibitory, in presence of NaCl, increased inhibitory activity. Inactivation by NaCl is due to dissociation of dimeric creatine kinase into its constitutive subunits, and upon monomerization, the protein becomes more susceptible to guanidinium denaturing effect [Awama 2007]; NaCl enzyme activity slightly decreases with NaCl concentration up to 4 M, and a dramatic decline is observed above that value, with full inactivation at 4.5 M. In presence of guanidinium chloride, inactivation occurs much earlier. Inactivation by NaCl is due to dissociation of dimeric creatine kinase into its constitutive subunits, and upon monomerization, the protein becomes more susceptible to guanidinium denaturing effect; in the absence of added guanidine hydrochloride, MM-CK activity slightly decreases with NaCl concentration up to 4 M, but a dramatic decline is observed above that value, with full inactivation at 4.5 M. When guanidine is added, curves with similar shapes are obtained but NaCl concentrations needed to inactivate the enzyme are shifted towards lower values [Awama 2007]
Inhibitors (-) in Oryctolagus cuniculus: sodium barbital (slow inactivation of enzyme that can be reversed by dilution. Sodium barbital may compete mainly with creatine, but also with ATP, for inhibition) [Shi 2006]; 5-(4-([(benzoylphenyl)amino]carbonyl)phenyl)-2-furoic acid (35% inhibition, docking energy -49.5 kcal/mol) [Bretonnet 2007]; 5-(4-([(biphenyl-4-ylmethyl)amino]carbony)phenyl)-2-furoic acid (63% inhibition, docking energy -51.8 kcal/mol) [Bretonnet 2007]; 5-(4-benzoylbiphenyl-4-yl)-2-furoic acid (63% inhibition, docking energy -46.3 kcal/mol) [Bretonnet 2007]; 5-(4-[(benzylamino)carbonyl]phenyl)-2-furoic acid (20% inhibition, docking energy -47.4 kcal/mol) [Bretonnet 2007]; 5-(4-[[(benzoylphenyl)amino]carbonyl]phenyl)-2-furoic acid [Bretonnet 2007]; 5-(4-[[(biphenyl-4-ylmethyl)amino]carbony]phenyl)-2-furoic acid [Bretonnet 2007]; 5-[4-[(benzylamino)carbonyl]phenyl]-2-furoic acid [Bretonnet 2007]; alpha-P-borano substituted ADP Sp isomer (strong competitive inhibitor) [Wennefors 2008]; Zn2+ (Zn2+ may induce CK-BB inactivation and misfolding, when the Zn2+ concentration is 0.4 mM, CK-BB activity is completely abolished) [Mu 2010]; bovine serum albumin (no influence on enzyme activity) [Li 2009]; copper metabolism gene MURR1 domain 6 (0.006 mg is capable of inhibiting the activities of both the MM- and BB-type creatine kinases) [Li 2009]; Acrylamide (CK-BB is kinetically reversibly inactivated by acrylamide accompanied by the disruption of the hydrophobic surface, complete inhibition at 800 mM) [Lue 2009]; jujubogenin [Cheng 2020]
Ki in Oryctolagus cuniculus: 0.025 mM for 5-(4-([(benzoylphenyl)amino]carbonyl)phenyl)-2-furoic acid [Bretonnet 2007]; 0.025 mM for 5-(4-[[(benzoylphenyl)amino]carbonyl]phenyl)-2-furoic acid [Bretonnet 2007]; 0.049 mM for alpha-P-borano substituted ADP Sp isomer [Wennefors 2008]
IC50 in Oryctolagus cuniculus: 0.15 mM for Zn2+ (at 25°C) [Mu 2010]
KM in Oryctolagus cuniculus: overview [Wyss 1992]; 0.065 mM for ADP [Herasymowych 1978]; kinetics [Cox 2003]; kinetics of wild-type and mutant enzymes [Jourden 2005]; 0.7 mM for ATP (pH 9.0, 30°C, recombinant wild-type enzyme) [Jourden 2005]; 0.7 mM for ATP (ATP in form of MgATP2-) [Jourden 2005]; 1.1 mM for ATP (pH 9.0, 30°C, recombinant mutant R340K) [Jourden 2005]; 1.1 mM for ATP (ATP in form of MgATP2-) [Jourden 2005]; 1.6 mM for ATP (pH 9.0, 30°C, recombinant mutant R291K) [Jourden 2005]; 1.6 mM for ATP (pH 9.0, 30°C, recombinant mutant R340A) [Jourden 2005]; 1.6 mM for ATP (ATP in form of MgATP2-) [Jourden 2005]; 3.6 mM for ATP (pH 9.0, 30°C, recombinant mutant R235K) [Jourden 2005]; 3.6 mM for ATP (ATP in form of MgATP2-) [Jourden 2005]; 7.3 mM for ATP (pH 9.0, 30°C, recombinant mutant R340Q) [Jourden 2005]; 7.3 mM for ATP (ATP in form of MgATP2-) [Jourden 2005]; 8.2 mM for Creatine (pH 9.0, 30°C, recombinant mutant R340A) [Jourden 2005]; 9 mM for Creatine (pH 9.0, 30°C, recombinant wild-type enzyme) [Jourden 2005]; 10.3 mM for ATP (pH 9.0, 30°C, recombinant mutant R129A) [Jourden 2005]; 10.3 mM for ATP (ATP in form of MgATP2-) [Jourden 2005]; 19 mM for Creatine (pH 9.0, 30°C, recombinant mutant R340K) [Jourden 2005]; 72 mM for Creatine (pH 9.0, 30°C, recombinant mutant R235K) [Jourden 2005]; 76 mM for Creatine (pH 9.0, 30°C, recombinant mutant R291K) [Jourden 2005]; 163 mM for Creatine (pH 9.0, 30°C, recombinant mutant R340Q) [Jourden 2005]; 167 mM for Creatine (pH 9.0, 30°C, recombinant mutant R129A) [Jourden 2005]; kinetic mechanism, the enzyme shows negative cooperativity and nonidentical active sites [McLeish 2005]; 0.4 mM for ATP (wild-type) [Zhang 2006]; 0.73 mM for ATP (fusion protein CK-AK) [Zhang 2006]; 0.86 mM for ATP (fusion protein AK-CK) [Zhang 2006]; 6.4 mM for Creatine (wild-type) [Zhang 2006]; 13 mM for Creatine (fusion protein CK-AK) [Zhang 2006]; 14 mM for Creatine (fusion protein AK-CK) [Zhang 2006]; 0.43 mM for ATP (mutant C74A, 25°C) [Zhao 2006]; 0.45 mM for ATP (wild-type, 25°C) [Zhao 2006]; 0.46 mM for ATP (mutant A76G, 25°C) [Zhao 2006]; 0.47 mM for ATP (mutant C74S, 25°C) [Zhao 2006]; 0.51 mM for ATP (mutant V72A, 25°C) [Zhao 2006]; 0.57 mM for ATP (mutant V75A, 25°C) [Zhao 2006]; 0.66 mM for ATP (mutant C74M, 25°C) [Zhao 2006]; 0.68 mM for ATP (mutant G73A, 25°C) [Zhao 2006]; 0.7 mM for ATP (mutant C74L, 25°C) [Zhao 2006]; 8.7 mM for Creatine (mutant C74A, 25°C) [Zhao 2006]; 8.9 mM for Creatine (mutant A76G, 25°C) [Zhao 2006]
KM in Oryctolagus cuniculus: 9 mM for Creatine (mutant C74S, 25°C) [Zhao 2006]; 9.1 mM for Creatine (wild-type, 25°C) [Zhao 2006]; 13.8 mM for Creatine (mutant V75A, 25°C) [Zhao 2006]; 18.3 mM for Creatine (mutant C74M, 25°C) [Zhao 2006]; 18.6 mM for Creatine (mutant C74L, 25°C) [Zhao 2006]; 21.4 mM for Creatine (mutant V72A, 25°C) [Zhao 2006]; 25 mM for Creatine (mutant G73A, 25°C) [Zhao 2006]; 0.27 mM for ATP (mutant L115D) [He 2007]; 0.33 mM for ATP (mutant L110D) [He 2007]; 0.35 mM for ATP (mutant L121D) [He 2007]; 0.41 mM for ATP (wild-type) [He 2007]; 2.8 mM for Creatine (mutant L110D) [He 2007]; 3.1 mM for Creatine (mutant L115D) [He 2007]; 3.6 mM for Creatine (mutant L121D) [He 2007]; 8.7 mM for Creatine (wild-type) [He 2007]; 0.37 mM for ATP (reduced form of creatine kinase) [Zhao 2007]; 0.38 mM for ATP (wild-type containing both oxidized and reduced form) [Zhao 2007]; 0.43 mM for ATP (oxidized form of creatine kinase) [Zhao 2007]; 8.33 mM for Creatine (reduced form of creatine kinase) [Zhao 2007]; 8.39 mM for Creatine (wild-type containing both oxidized and reduced form) [Zhao 2007]; 8.48 mM for Creatine (oxidized form of creatine kinase) [Zhao 2007]; 0.008 mM for alpha-(SP)-borano substituted ADP [Wennefors 2008]; 0.067 mM for ADP [Wennefors 2008]; 1 mM for alpha-(RP)-borano substituted ADP [Wennefors 2008]
kcat in Oryctolagus cuniculus: 0.08 s-1 for ATP (pH 9.0, 30°C, recombinant mutant R129A) [Jourden 2005]; 0.08 s-1 for Creatine (pH 9.0, 30°C, recombinant mutant R129A) [Jourden 2005]; 0.08 s-1 for ATP (ATP in form of MgATP2-) [Jourden 2005]; 0.54 s-1 for ATP (pH 9.0, 30°C, recombinant mutant R235K) [Jourden 2005]; 0.54 s-1 for Creatine (pH 9.0, 30°C, recombinant mutant R235K) [Jourden 2005]; 0.54 s-1 for ATP (ATP in form of MgATP2-) [Jourden 2005]; 1.33 s-1 for ATP (pH 9.0, 30°C, recombinant mutant R340Q) [Jourden 2005]; 1.33 s-1 for Creatine (pH 9.0, 30°C, recombinant mutant R340Q) [Jourden 2005]; 1.33 s-1 for ATP (ATP in form of MgATP2-) [Jourden 2005]; 2.14 s-1 for ATP (pH 9.0, 30°C, recombinant mutant R340A) [Jourden 2005]; 2.14 s-1 for Creatine (pH 9.0, 30°C, recombinant mutant R340A) [Jourden 2005]; 2.14 s-1 for ATP (ATP in form of MgATP2-) [Jourden 2005]; 2.18 s-1 for ATP (pH 9.0, 30°C, recombinant mutant R291K) [Jourden 2005]; 2.18 s-1 for Creatine (pH 9.0, 30°C, recombinant mutant R291K) [Jourden 2005]; 2.18 s-1 for ATP (ATP in form of MgATP2-) [Jourden 2005]; 50.1 s-1 for ATP (pH 9.0, 30°C, recombinant mutant R340K) [Jourden 2005]; 50.1 s-1 for Creatine (pH 9.0, 30°C, recombinant mutant R340K) [Jourden 2005]; 50.1 s-1 for ATP (ATP in form of MgATP2-) [Jourden 2005]; 148 s-1 for ATP (pH 9.0, 30°C, recombinant wild-type enzyme) [Jourden 2005]; 148 s-1 for Creatine (pH 9.0, 30°C, recombinant wild-type enzyme) [Jourden 2005]; 148 s-1 for ATP (ATP in form of MgATP2-) [Jourden 2005]; 0.03 s-1 for alpha-(SP)-borano substituted ADP [Wennefors 2008]; 0.06 s-1 for alpha-(RP)-borano substituted ADP [Wennefors 2008]; 370 s-1 for ADP [Wennefors 2008]
Specific activity in Oryctolagus cuniculus: 148 µmol/min/mg (mutant V72A, 25°C) [Zhao 2006]; 256 µmol/min/mg (mutant C74M, 25°C) [Zhao 2006]; 258 µmol/min/mg (mutant C74L, 25°C) [Zhao 2006]; 261 µmol/min/mg (wild-type, 25°C) [Zhao 2006]; 263 µmol/min/mg (mutant V75A, 25°C) [Zhao 2006]; 266 µmol/min/mg (mutant C74S, 25°C) [Zhao 2006]; 272 µmol/min/mg (mutant A76G, 25°C) [Zhao 2006]; 278 µmol/min/mg (mutant C74A, 25°C) [Zhao 2006]; 8208 µmol/min/mg (mutant G73A, 25°C) [Zhao 2006]; 46.5 µmol/min/mg (mutant L115D) [He 2007]; 94.4 µmol/min/mg (mutant L121D) [He 2007]; 276 µmol/min/mg (wild-type) [He 2007]; 299 µmol/min/mg (mutant L110D) [He 2007]; 210 µmol/min/mg (oxidized form of creatine kinase) [Zhao 2007]; 261 µmol/min/mg (wild-type containing both oxidized and reduced form) [Zhao 2007]; 274.9 µmol/min/mg (reduced form of creatine kinase) [Zhao 2007]; 2.99 µmol/min/mg (crude homogenate) [Mu 2010]; 205.1 µmol/min/mg (after 68.6fold purification) [Mu 2010]
Function in Oryctolagus cuniculus: dual active-site cysteine 283 residues [Londergan 2015]
Localisation in Oryctolagus cuniculus: cytoplasm [Wyss 1992]; mitochondrion (accumulated in contact sites between inner and outer mitochondrial membrane) [Wyss 1992]; soluble [Wyss 1992]; mitochondrion [Blum 1983, McLeish 2005]; overview [Ventura-Clapier 1998]; cytosol (isozymes CK-MM, CK-BB, and CK-MB) [Guo 2003]; cytosol [Cox 2003, McLeish 2005, Londergan 2015]
Source tissue in Oryctolagus cuniculus: aorta [Wyss 1992]; brain [Wyss 1992, Mu 2010, Li 2009, Lue 2009]; heart [Wyss 1992, Rudge 1984, Blum 1983, Herasymowych 1978, Gercken 1974]; intestine [Wyss 1992]; liver [Wyss 1992]; overview tissue distribution of mitochondrial enzyme [Wyss 1992]; muscle (skeletal) [Wyss 1992, Hershenson 1986, Rudge 1984, Reddy 1979, Burgess 1978, Reddy 1978, Madelian 1977, Keutel 1972]; placenta [Wyss 1992]; retina [Wyss 1992]; spermatozoon [Wyss 1992]; muscle (commercial preparation) [Schimerlik 1973]; muscle [Borders 2003, Couthon 1997, Ohren 2007, Awama 2007, Zhao 2006, He 2007, Zou 2007, Bretonnet 2007, Du 2006, Pancera 2006, Wennefors 2008, Wang 2008, Li 2009, Riviere 2012]; skeletal muscle [Tang 2003, Guo 2003, Cox 2003, Jourden 2005, McLeish 2005, Wu 2014, Cheng 2020]; muscle (oxidized form of enzyme) [Zhao 2007]; psoas (psoas myofibril, study of creatine kinase exchange rates between the myofibrillar M-band and its surroundings. In presence of substrates, the exchange rate of the enzyme slows down indicating an increase in the strength of the bond between creatine kinase and the M-band) [Zurmanova 2007]; skeletal muscle (MM isoform) [Londergan 2015]
Post-translational modification in Oryctolagus cuniculus: enzyme activity depends on free sulfhydryl groups [Madelian 1977]; side-chain modification (intrachain disulfide bond in oxidized form of enzyme is formed between C74 and C146) [Zhao 2007]
Variants in Oryctolagus cuniculus: N285A (severe loss of activity) [Borders 2003]; N285D (severe loss of activity, ordered binding mechanism) [Borders 2003]; N285Q (severe loss of activity, random order mechanism, reduced affinity for second substrate) [Borders 2003]; D209A (site-directed mutagenesis, mutant enzyme appears as a mixture of monomeric and dimeric forms, the monomer shows higher thermolability and sensitivity aginst unfolding by 1-anilinonaphthalene-8-sulfonate due to a higher surface area) [Cox 2003]; R147A (site-directed mutagenesis, mutant enzyme is a monomer showing higher thermolability and sensitivity aginst unfolding by 1-anilinonaphthalene-8-sulfonate due to a higher surface area, reduced activity and 89% reduced kcat compared to the wild-type enzyme, the mutant enzyme does not follow a random-order rapid-equilibrium mechanism like the wild-type enzyme, but to an ordered mechanism with creatine binding first) [Cox 2003]; R147A/R151A (site-directed mutagenesis, double mutant enzyme is a monomer showing higher thermolability and sensitivity aginst unfolding by 1-anilinonaphthalene-8-sulfonate due to a higher surface area, 10fold reduced substrate binding and 40% reduced kcat compared to the wild-type enzyme, the mutant enzyme follows a random-order rapid-equilibrium mechanism like the wild-type enzyme) [Cox 2003]; R147A/R151A/D209A (site-directed mutagenesis, the triple mutant enzyme is expressed as insoluble, aggregated protein) [Cox 2003]; R151A (site-directed mutagenesis, mutant enzyme is a dimer, reduced activity compared to the wild-type enzyme) [Cox 2003]; R129A (site-directed mutagenesis, inactive mutant) [Jourden 2005]; R129K (site-directed mutagenesis, very highly reduced activity compared to the wild-type enzyme) [Jourden 2005]; R131A (site-directed mutagenesis, inactive mutant) [Jourden 2005]; R131K (site-directed mutagenesis, reduced activity compared to the wild-type enzyme) [Jourden 2005]; R235A (site-directed mutagenesis, inactive mutant) [Jourden 2005]; R235K (site-directed mutagenesis, highly reduced activity compared to the wild-type enzyme) [Jourden 2005]; R291K (site-directed mutagenesis, highly reduced activity compared to the wild-type enzyme) [Jourden 2005]; R319K (site-directed mutagenesis, reduced activity compared to the wild-type enzyme) [Jourden 2005]; R340A (site-directed mutagenesis, highly reduced activity compared to the wild-type enzyme) [Jourden 2005]; R340K (site-directed mutagenesis, reduced activity compared to the wild-type enzyme) [Jourden 2005]
Variants in Oryctolagus cuniculus: R340Q (site-directed mutagenesis, highly reduced activity compared to the wild-type enzyme) [Jourden 2005]; deletion of N-terminal 15 amino acids causes dissociation of the functional homodimer into monomers with reduced catalytic activity [Ohren 2007]; P20G (disruption of subunit cohesion, causing dissociation of the functional homodimer into monomers with reduced catalytic activity) [Ohren 2007]; R134K (highly soluble mutant, crystallization data) [Ohren 2007]; W210Y mutation in the interface of enzyme dimer, dissociates more readily than wild-type to monomer. Dissociation equilibrium constant is 9.7 nM compared to 0.017 nM for wild-type [Awama 2007]; fusion proteins of Stichopus japonicus arginine kinase and rabbit muscle creatine kinase in direction arginine kinase-creatine kinase, AK-CK and creatine kinase-arginine kinase, CK-AK. In both fusion proteins, both of the enzymes show about 50% decrease in activity and about 2fold Km values. Fused proteins have similar secondary structure, tertiary structure, molecular size, and thermodynamic stability [Zhang 2006]; A76G (mutation in the intra-subunit domain-domain interface, similar to wild-type in kinetics and thermal inactivation) [Zhao 2006]; C74A (mutation in the intra-subunit domain-domain interface, no significant effect on activity and structure, decrease in stability and reactivation) [Zhao 2006]; C74L (mutation in the intra-subunit domain-domain interface, no significant effect on activity and structure, decrease in stability and reactivation) [Zhao 2006]; C74M (mutation in the intra-subunit domain-domain interface, no significant effect on activity and structure, decrease in stability and reactivation) [Zhao 2006]; C74S (mutation in the intra-subunit domain-domain interface, no significant effect on activity and structure, decrease in stability and reactivation) [Zhao 2006]; G73A (mutation in the intra-subunit domain-domain interface, decrease in activity and stability) [Zhao 2006]; V72A (mutation in the intra-subunit domain-domain interface, decrease in activity and stability) [Zhao 2006]; V75A (mutation in the intra-subunit domain-domain interface, no significant effect on activity and structure, decrease in stability and reactivation) [Zhao 2006]; L115D (gradual decrease in enzyme activity and secondary structures, mutation does not affect enzyme inactivation by heat or guanidine hydrochloride. Inactivated mutant cannot recover activity by dilution-initiated refolding) [He 2007]
Variants in Oryctolagus cuniculus: L121D (gradual decrease in enzyme activity and secondary structures, mutation does not affect enzyme inactivation by heat or guanidine hydrochloride. Inactivated mutant cannot recover activity by dilution-initiated refolding) [He 2007]; C146S (enzyme preparation contains only reduced form) [Zhao 2007]; C254S (enzyme preparation contains both oxidized and reduced forms) [Zhao 2007]; C283S (enzyme preparation contains both oxidized and reduced forms) [Zhao 2007]; C74S (enzyme preparation contains only reduced form) [Zhao 2007]; A267H (at pH 7.1 mutant shows 30% higher specific activity than the wild-type at 35°C, in contrast to mutant G268N this mutant shows no cold-adapted characteristics) [Wu 2011]; G286N (Km values of the rabbit creatine kinase G268N mutant are similar to those of the wild-type rabbit enzyme, circular dichroism spectra show that the overall secondary structures of the mutant enzyme, at pH 8.0 and 5 °C, are almost identical to the carp M1-creatine kinase enzyme. At pH 7.4-8.0 and 35-10 °C, with a smaller substrate, dADP, specific activities of the mutant enzyme are consistently higher than the wild-type rabbit enzyme. At pH 7.1 mutant shows 23% higher specific activity than the wild-type at 35°C. At pH 7.7 and pH 8.0 at 10°C mutant G268N exhibits 2 to 2.5fold higher specific activity than the wild-type, comparable to Cyprinus carpio M1-creatine kinase. Km and kcat values similar to wild-type) [Wu 2011]; P270G (at pH 7.1 mutant shows 30% higher specific activity than the wild-type at 35°C, in contrast to mutant G268N this mutant shows no cold-adapted characteristics) [Wu 2011]; G268D (site-directed mutagenesis, the mutant shows increased activity at 10°C and pH 8.0 compared to the wild-type) [Wu 2014]; G268K (site-directed mutagenesis, the mutant shows increased activity at 10°C and pH 8.0 compared to the wild-type) [Wu 2014]; G268L (site-directed mutagenesis, the mutant does not show altered activity at 10°C and pH 8.0 compared to the wild-type) [Wu 2014]; G268N (site-directed mutagenesis, the mutant shows increased activity at 10°C compared to the wild-type) [Wu 2014]

References:
[Wyss 1992] Wyss, M.; Smeitink, J.; Wevers, R.A.; Wallimann, T. Mitochondrial creatine kinase: a key enzyme of aerobic energy metabolism (1992), Biochim. Biophys. Acta, 1102, 119-166.
[Hershenson 1986] Hershenson, S.; Helmers, N.; Desmueles, P.; Stroud, R. Purification and crystallization of creatine kinase from rabbit skeletal muscle (1986), J. Biol. Chem., 261, 3732-3736.
[Rudge 1984] Rudge, J.; Bickerstaff, G.F. Thermal stability of immobilized creatine kinase (1984), Biochem. Soc. Trans., 12, 311-313.
[Blum 1983] Blum, H.E.; Deus, B.; Gerok, W. Mitochondrial creatine kinase from human heart muscle: purification and characterization of the crystallized isoenzyme (1983), J. Biochem., 94, 1247-1257.
[Reddy 1979] Reddy, S.R.R.; Watts, D.C. Inhibition of creatine kinase by iodoalkanes. Further appraisal of the essential nature of the reactive thiol group (1979), Biochim. Biophys. Acta, 569, 109-113.
[Herasymowych 1978] Herasymowych, O.S.; Mani, R.S.; Kay, C.M. Isolation, purification and characterization of creatine kinase from bovine cardiac muscle (1978), Biochim. Biophys. Acta, 534, 38-47.
[Burgess 1978] Burgess, A.N.; Liddell, J.M.; Cook, W.; Tweedlie, R.M.; Swan, I.D.A. Creatine kinase. A new crystal form providing evidence of subunit structural homogeneity (1978), J. Mol. Biol., 123, 691-695.
[Reddy 1978] Reddy, S.R.R.; Watts, D.C. Inhibition of rabbit muscle creatine kinase by iodomethane [proceedings] (1978), Biochem. Soc. Trans., 6, 553-555.
[Madelian 1977] Madelian, V.; Warren, W.A. Properties of a structurally and functionally altered form of creatine kinase produced in solutions containing chloride and nitrate (1977), Arch. Biochem. Biophys., 184, 103-110.
[Gercken 1974] Gercken, G.; D"ring, V. Inhibition of creatine kinase by creatinine phosphate (1974), FEBS Lett., 46, 87-91.
[Schimerlik 1973] Schimerlik, M.I.; Clelend, W.W. Inhibition of creatine kinase by chromium nucleotides (1973), J. Biol. Chem., 248, 8418-8423.
[Keutel 1972] Keutel, H.J.; Okabe, K.; Jacobs, H.K.; Ziter, F.; Maland, L.; Kuby, S.A. Studies on adenosine triphosphate transphosphorylases. XI. Isolation of the crystalline adenosine triphosphate-creatine transphosphorylases from the muscle and brain of man, calf, and rabbit; and a preparation of their enzymatically active hybrids (1972), Arch. Biochem. Biophys., 150, 648-678.
[Borders 2003] Borders, C.L., Jr.; MacGregor, K.M.; Edmiston, P.L.; Gbeddy, E.R.K.; Thomenius, M.J.; Mulligan, G.B.; Snider, M.J. Asparagine 285 plays a key role in transition state stabilization in rabbit muscle creatine kinase (2003), Protein Sci., 12, 532-537.
[Ventura-Clapier 1998] Ventura-Clapier, R.; Kuznetsov, A.; Veksler, V.; Boehm, E.; Anflous, K. Functional coupling of creatine kinases in muscles: species and tissue specificity (1998), Mol. Cell. Biochem., 184, 231-247.
[Yang 1998] Yang, Y.; Zhou, H.M. Reactivation kinetics of 5,5'-dithiobis-(2-nitrobenzoic acid)-modified creatine kinase reactivated by dithiothreitol (1998), Biochim. Biophys. Acta, 1388, 190-198.
[Couthon 1997] Couthon, F.; Clottes, E.; Vial, C. High salt concentrations induce dissociation of dimeric rabbit muscle creatine kinase. Physico-chemical characterization of the monomeric species (1997), Biochim. Biophys. Acta, 1339, 277-288.
[Rao 1998] Rao, J.K.; Bujacz, G.; Wlodawer, A. Crystal structure of rabbit muscle creatine kinase (1998), FEBS Lett., 439, 133-137.
[Zhu 2001] Zhu, L.; Fan, Y.X.; Perrett, S.; Zhou, J.M. Relationship between Kinetic and Equilibrium Folding Intermediates of Creatine Kinase (2001), Biochem. Biophys. Res. Commun., 285, 857-862.
[Tang 2003] Tang, H.M.; Ou, W.B.; Zhou, H.M. Effects of lactic acid and NaCl on creatine kinase from rabbit muscle (2003), Biochem. Cell Biol., 81, 1-7.
[Guo 2003] Guo, Z.; Wang, Z.; Wang, X. Studies on the stability of creatine kinase isozymes (2003), Biochem. Cell Biol., 81, 9-16.
[Cox 2003] Cox, J.M.; Davis, C.A.; Chan, C.; Jourden, M.J.; Jorjorian, A.D.; Brym, M.J.; Snider, M.J.; Borders, C.L., Jr.; Edmiston, P.L. Generation of an active monomer of rabbit muscle creatine kinase by site-directed mutagenesis: the effect of quaternary structure on catalysis and stability (2003), Biochemistry, 42, 1863-1871.
[Jourden 2005] Jourden, M.J.; Geiss, P.R.; Thomenius, M.J.; Horst, L.A.; Barty, M.M.; Brym, M.J.; Mulligan, G.B.; Almeida, R.M.; Kersteen, B.A.; Myers, N.R.; Snider, M.J.; Borders, C.L., Jr.; Edmiston, P.L. Transition state stabilization by six arginines clustered in the active site of creatine kinase (2005), Biochim. Biophys. Acta, 1751, 178-183.
[McLeish 2005] McLeish, M.; Kenyon, G. Relating structure to mechanism in creatine kinase (2005), Crit. Rev. Biochem. Mol. Biol., 40, 1-20.
[Ohren 2007] Ohren, J.F.; Kundracik, M.L.; Borders, C.L.; Edmiston, P.; Viola, R.E. Structural asymmetry and intersubunit communication in muscle creatine kinase (2007), Acta Crystallogr. Sect. D, 63, 381-389.
[Awama 2007] Awama, A.M.; Mazon, H.; Vial, C.; Marcillat, O. Despite its high similarity with monomeric arginine kinase, muscle creatine kinase is only enzymatically active as a dimer (2007), Arch. Biochem. Biophys., 458, 158-166.
[Shi 2006] Shi, F.; Zhao, T.J.; He, H.W.; Li, J.; Zeng, X.G.; Zhou, H.M.; Wu, P. Sodium barbital is a slow reversible inactivator of rabbit-muscle creatine kinase (2006), Biochem. Cell Biol., 84, 142-147.
[Zhang 2006] Zhang, J.W.; Guo, Q.; Zhao, T.J.; Liu, T.T.; Wang, X.C. Two fused proteins combining Stichopus japonicus arginine kinase and rabbit muscle creatine kinase (2006), Biochemistry (Moscow), 71, 983-988.
[Zhao 2006] Zhao, T.J.; Feng, S.; Wang, Y.L.; Liu, Y.; Luo, X.C.; Zhou, H.M.; Yan, Y.B. Impact of intra-subunit domain-domain interactions on creatine kinase activity and stability (2006), FEBS Lett., 580, 3835-3840.
[He 2007] He, H.W.; Feng, S.; Pang, M.; Zhou, H.M.; Yan, Y.B. Role of the linker between the N- and C-terminal domains in the stability and folding of rabbit muscle creatine kinase (2007), Int. J. Biochem. Cell Biol., 39, 1816-1827.
[Zhao 2007] Zhao, T.J.; Yan, Y.B.; Liu, Y.; Zhou, H.M. The generation of the oxidized form of creatine kinase is a negative regulation on muscle creatine kinase (2007), J. Biol. Chem., 282, 12022-12029.
[Zou 2007] Zou, H.; Yu, Z.; Wang, Y.; Yang, J.; Zhou, H.; Meng, F.; Park, Y. Monomeric creatine kinase aggregation and sodium dodecyl sulfate-cyclodextrin assisted refolding (2007), J. Biomol. Struct. Dyn., 24, 359-367.
[Bretonnet 2007] Bretonnet, A.S.; Jochum, A.; Walker, O.; Krimm, I.; Goekjian, P.; Marcillat, O.; Lancelin, J.M. NMR screening applied to the fragment-based generation of inhibitors of creatine kinase exploiting a new interaction proximate to the ATP binding site (2007), J. Med. Chem., 50, 1865-1875.
[Du 2006] Du, F.; Zhou, Z.; Mo, Z.Y.; Shi, J.Z.; Chen, J.; Liang, Y. Mixed macromolecular crowding accelerates the refolding of rabbit muscle creatine kinase: implications for protein folding in physiological environments (2006), J. Mol. Biol., 364, 469-482.
[Pancera 2006] Pancera, S.M.; Gliemann, H.; Schimmel, T.; Petri, D.F. Effect of pH on the adsorption and activity of creatine phosphokinase (2006), J. Phys. Chem. B, 110, 2674-2680.
[Zurmanova 2007] Zurmanova, J.; Difato, F.; Malacova, D.; Mejsnar, J.; Stefl, B.; Zahradnik, I. Creatine kinase binds more firmly to the M-band of rabbit skeletal muscle myofibrils in the presence of its substrates (2007), Mol. Cell. Biochem., 305, 55-61.
[Wennefors 2008] Wennefors, C.K.; Dobrikov, M.I.; Xu, Z.; Li, P.; Shaw, B.R. Stereospecificity, substrate, and inhibitory properties of nucleoside diphosphate analogs for creatine and pyruvate kinases (2008), Bioorg. Chem., 36, 169-177.
[Mu 2010] Mu, H.; Lue, Z.R.; Park, D.; Kim, B.C.; Bhak, J.; Zou, F.; Yang, J.M.; Li, S.; Park, Y.D.; Zou, H.C.; Zhou, H.M. Kinetics of Zn2+-induced brain type creatine kinase unfolding and aggregation (2010), Appl. Biochem. Biotechnol., 160, 1309-1320.
[Wang 2008] Wang, S.; Wang, X.; Shi, W.; Wang, K.; Ma, H. Detection of local polarity and conformational changes at the active site of rabbit muscle creatine kinase with a new arginine-specific fluorescent probe (2008), Biochim. Biophys. Acta, 1784, 415-422.
[Li 2009] Li, P.; Zhang, S.; Fan, C. COMMD6 from amphioxus Branchiostoma belcheri (BbCOMMD6) interacts with creatine kinase and inhibits its activity (2009), Int. J. Biochem. Cell Biol., 41, 2459-2465.
[Lue 2009] Lue, Z.R.; Zou, H.C.; Park, S.J.; Park, D.; Shi, L.; Oh, S.H.; Park, Y.D.; Bhak, J.; Zou, F. The effects of acrylamide on brain creatine kinase: inhibition kinetics and computational docking simulation (2009), Int. J. Biol. Macromol., 44, 128-132.
[Wu 2011] Wu, C.L.; Li, Y.H.; Lin, H.C.; Yeh, Y.H.; Yan, H.Y.; Hsiao, C.D.; Hui, C.F.; Wu, J.L. Activity and function of rabbit muscle-specific creatine kinase at low temperature by mutation at gly268 to asn268 (2011), Comp. Biochem. Physiol. B, 158, 189-198.
[Riviere 2012] Riviere, G.; Hologne, M.; Marcillat, O.; Lancelin, J.M. Dynamical properties of the loop 320s of substrate-free and substrate-bound muscle creatine kinase by NMR: evidence for independent subunits (2012), FEBS J., 279, 2863-2875.
[Londergan 2015] Londergan, C.H.; Baskin, R.; Bischak, C.G.; Hoffman, K.W.; Snead, D.M.; Reynoso, C. Dynamic asymmetry and the role of the conserved active-site thiol in rabbit muscle creatine kinase (2015), Biochemistry, 54, 83-95.
[Wu 2014] Wu, C.L.; Li, B.Y.; Wu, J.L.; Hui, C.F. The activity of carp muscle-specific creatine kinase at low temperature is enhanced by decreased hydrophobicity of residue 268 (2014), Physiol. Biochem. Zool., 87, 507-516.
[Cheng 2020] Cheng, Y.; Li, R.; Lin, Z.; Chen, F.; Dai, J.; Zhu, Z.; Chen, L.; Zhao, Y. Structure-activity relationship analysis of dammarane-type natural products as muscle-type creatine kinase activators (2020), Bioorg. Med. Chem. Lett., 30, 127364 .